Organism: Shigella boydii serotype 18 (strain CDC 3083-94 / BS512)

Sub-pathway: ADP-L-glycero-beta-D-manno-heptose from D-glycero-beta-D-manno-heptose 7-phosphate
Step 1 of 4: Bifunctional protein HldE, gene hldE (SbBS512_E3483), UniProt B2U1F7, EC 2.7.1.167, 2.7.7.70
  D-glycero-beta-D-manno-heptose 7-phosphate + ATP = D-glycero-beta-D-manno-heptose 1,7-bisphosphate + ADP + H(+) [RHEA:27473]
  D-glycero-beta-D-manno-heptose 1-phosphate + ATP + H(+) = ADP-D-glycero-beta-D-manno-heptose + diphosphate [RHEA:27465]
  Evidence for the pathway: by sequence model
Step 3 of 4: Bifunctional protein HldE, gene hldE (SbBS512_E3483), UniProt B2U1F7, EC 2.7.1.167, 2.7.7.70
  D-glycero-beta-D-manno-heptose 7-phosphate + ATP = D-glycero-beta-D-manno-heptose 1,7-bisphosphate + ADP + H(+) [RHEA:27473]
  D-glycero-beta-D-manno-heptose 1-phosphate + ATP + H(+) = ADP-D-glycero-beta-D-manno-heptose + diphosphate [RHEA:27465]
  Evidence for the pathway: by sequence model
Step 4 of 4: ADP-L-glycero-D-manno-heptose-6-epimerase, gene hldD (SbBS512_E4046), UniProt B2U5D7, EC 5.1.3.20
  ADP-D-glycero-beta-D-manno-heptose = ADP-L-glycero-beta-D-manno-heptose [RHEA:17577]
  Cofactors: NADP(+)
  Function: Catalyzes the interconversion between ADP-D-glycero-beta-D-manno-heptose and ADP-L-glycero-beta-D-manno-heptose via an epimerization at carbon 6 of the heptose.
  Evidence for the pathway: by sequence model

Pathway: ADP-L-glycero-beta-D-manno-heptose biosynthesis (nucleotide-sugar biosynthesis) in Shigella boydii serotype 18 (strain CDC 3083-94 / BS512).
